MNXR131387: reaction in the MetaNetX namespace

Reaction: [2-(3-Indolyl)-1(S)-carbamoylethyl]phosphoramidic acid 5'-adenosyl ester (MNXM166731) + H2O (WATER) = L-tryptophanamide (MNXM4646) + AMP (MNXM728294)
Not balanced or not checked.
Compounds:
- [2-(3-Indolyl)-1(S)-carbamoylethyl]phosphoramidic acid 5'-adenosyl ester (MNXM166731; sabiorkM:27811)
- H2O (WATER; mnx:WATER), H2O, charge 0, SMILES [H]O[H]
- L-tryptophanamide (MNXM4646; chebi:57803), C11H14N3O, charge 1, SMILES NC(=O)[C@@H]([NH3+])CC1=CNC2=C1C=CC=C2
- AMP (MNXM728294; chebi:456215), C10H12N5O7P, charge -2, SMILES NC1=NC=NC2=C1N=CN2[C@@H]1O[C@H](COP(=O)([O-])[O-])[C@@H](O)[C@H]1O
EC numbers: 3

The same reaction in each source database:
- SABIO-RK 12582: H2O + [2-(3-Indolyl)-1(S)-carbamoylethyl]phosphoramidic acid 5'-adenosyl ester = AMP + L-Tryptophanamide
